Curated chemical-gene interactions, Comparative Toxicogenomics Database
Organism: Homo sapiens

The compound results in decreased expression of mRNA:
- AKT3, BNIP2, CAMK4, CD83, CDKN1A, CLDN1, COL1A1, DKK3, EP300, FOXO3, GRID2, HCN2, HOXB9, IL12A, IL6, LDHB, LEF1, LPL, MMP2, NFKB1, NFKB2, NFKBIA, NFKBIB, NFKBID, NFKBIE, NRG3, OLIG2, PAK3, PPARD, PRKAR2B, SPARC, TAB2, TLR4, VIM, WNT5A (PMID 27862857)
- BMI1, CD44, DNMT1, EPCAM, NANOG, POU5F1 (PMID 32268151)

The compound results in increased expression of mRNA:
- ALDH1A1, AXIN2, BAMBI, BCL2L1, BMP4, CD24, CDH17, CDKN1B, CREB1, ENC1, ERBB3, IRAK4, LRP5, MAP3K7, MUC13, MYD88, NKD1, PPARG, SMAD1, SMAD3, TMBIM4, TMEM45B, TRAP1, XBP1 (PMID 27862857)
- MIR148A (PMID 32268151)

The compound results in increased expression of protein:
- APAF1, ATF6, BAK1, BAX, BID, CAPN2, CASP2, CASP4, CASP6, CASP7, CYCS, FADD, FAS, FASLG, HSPA5, TNFSF10 (PMID 27862857)
- AIFM1, BRCA1, CDK2, CDKN2A, CHEK2, MDC1, YWHAB (PMID 29098808)

The compound results in decreased expression of protein:
- ATM, ATR, BID, CCNB1, CDC25C, CDKN1A, ENDOG, FASLG, PRKDC, TP53, WEE1, XIAP (PMID 29098808)
- BCL2, BCL2L1, MCL1 (PMID 27862857)
- CD44 (PMID 32268151)

The compound results in increased activity of protein:
- CASP3, CASP9 (PMID 29098808)

The compound results in decreased activity of protein:
- DNMT1 (PMID 32268151)

The compound results in increased expression of protein modified form:
- TP53 (PMID 29098808)

Interactions in context:
- the compound promotes the reaction [MIR148A mRNA results in decreased expression of BMI1 mRNA] (PMID 32268151)
- DNMT1 protein inhibits the reaction [the compound results in decreased expression of BMI1 protein] (PMID 32268151)
- MIR148A mRNA promotes the reaction [the compound results in decreased expression of BMI1 mRNA] (PMID 32268151)
- the compound results in increased expression of and results in increased cleavage of CAPN1 protein (PMID 27862857)
- the compound results in increased cleavage of and results in increased activity of CASP3 protein (PMID 27862857)
- the compound results in increased cleavage of and results in increased activity of CASP8 protein (PMID 27862857)
- the compound results in increased expression of and results in increased activity of CASP8 protein (PMID 29098808)
- the compound results in increased cleavage of and results in increased activity of CASP9 protein (PMID 27862857)
- the compound affects the reaction [MIR148A mRNA affects the expression of CD44 mRNA] (PMID 32268151)
- the compound promotes the reaction [MIR148A mRNA results in decreased expression of CD44 protein] (PMID 32268151)
- DNMT1 protein inhibits the reaction [the compound results in decreased expression of CD44 protein] (PMID 32268151)
- MIR148A mRNA promotes the reaction [the compound results in decreased expression of CD44 protein] (PMID 32268151)
- the compound affects the reaction [MIR148A mRNA affects the activity of DNMT1 protein] (PMID 32268151)
- the compound affects the reaction [MIR148A mRNA affects the expression of DNMT1 mRNA] (PMID 32268151)
- the compound promotes the reaction [MIR148A mRNA results in decreased activity of DNMT1 protein] (PMID 32268151)
- the compound results in decreased expression of and results in decreased activity of DNMT1 protein (PMID 32268151)
- DNMT1 protein inhibits the reaction [the compound results in decreased activity of DNMT1 protein] (PMID 32268151)
- DNMT1 protein inhibits the reaction [the compound results in decreased expression of EPCAM protein] (PMID 32268151)
- DNMT1 protein inhibits the reaction [the compound results in decreased expression of NANOG protein] (PMID 32268151)
- DNMT1 protein inhibits the reaction [the compound results in decreased expression of POU5F1 protein] (PMID 32268151)
- DNMT1 protein inhibits the reaction [the compound results in increased expression of MIR148A mRNA] (PMID 32268151)
- MIR148A mRNA affects the reaction [the compound results in decreased activity of DNMT1 protein] (PMID 32268151)
- MIR148A mRNA affects the reaction [the compound results in decreased expression of DNMT1 mRNA] (PMID 32268151)
- MIR148A mRNA promotes the reaction [the compound results in decreased activity of DNMT1 protein] (PMID 32268151)
- the compound promotes the reaction [MIR148A mRNA results in decreased expression of EPCAM mRNA] (PMID 32268151)
- MIR148A mRNA promotes the reaction [the compound results in decreased expression of EPCAM mRNA] (PMID 32268151)
- the compound affects the reaction [MIR148A mRNA results in increased expression of MIR148A mRNA] (PMID 32268151)
- the compound promotes the reaction [MIR148A mRNA results in decreased expression of NANOG mRNA] (PMID 32268151)
- the compound promotes the reaction [MIR148A mRNA results in decreased expression of POU5F1 mRNA] (PMID 32268151)
- MIR148A mRNA affects the reaction [the compound results in increased expression of MIR148A mRNA] (PMID 32268151)
- MIR148A mRNA promotes the reaction [the compound results in decreased expression of NANOG mRNA] (PMID 32268151)
- MIR148A mRNA promotes the reaction [the compound results in decreased expression of POU5F1 mRNA] (PMID 32268151)

Effects on cell and tissue processes:
- the compound results in increased apoptotic chromosome condensation, in Mouth, Cell Line, Tumor (PMID 29098808)
- the compound results in decreased cellular metabolic process, in Liver, Cell Line, Tumor (PMID 32268151)
- the compound results in increased mitotic G2/M transition checkpoint, in Mouth, Cell Line, Tumor (PMID 29098808)
- benzoylcarbonyl-aspartyl-glutamyl-valyl-aspartyl-fluoromethyl ketone inhibits the reaction [the compound results in increased negative regulation of cell population proliferation], in Mouth, Cell Line, Tumor (PMID 29098808)
- benzyloxycarbonyl-isoleucyl-glutamyl-threonyl-aspartic acid fluoromethyl ketone inhibits the reaction [the compound results in increased negative regulation of cell population proliferation], in Mouth, Cell Line, Tumor (PMID 29098808)
- benzyloxycarbonyl-leucyl-glutamyl-histidyl-aspartic acid fluoromethyl ketone inhibits the reaction [the compound results in increased negative regulation of cell population proliferation], in Mouth, Cell Line, Tumor (PMID 29098808)
- the compound results in increased negative regulation of cell population proliferation, in Mouth, Cell Line, Tumor (PMID 29098808)
- the compound results in increased negative regulation of cytosolic calcium ion concentration, in Mouth, Cell Line, Tumor (PMID 29098808)
- the compound results in increased negative regulation of G2/M transition of mitotic cell cycle, in Colon, Cell Line, Tumor (PMID 27862857)
- the compound results in increased positive regulation of apoptotic process, in Colon, Cell Line, Tumor (PMID 27862857)
- the compound results in increased positive regulation of apoptotic process, in Mouth, Cell Line, Tumor (PMID 29098808)
- the compound results in decreased positive regulation of cytosolic calcium ion concentration, in Colon, Cell Line, Tumor (PMID 27862857)
- the compound results in decreased positive regulation of mitochondrial membrane potential, in Colon, Cell Line, Tumor (PMID 27862857)
- the compound results in decreased positive regulation of mitochondrial membrane potential, in Mouth, Cell Line, Tumor (PMID 29098808)
- the compound results in increased positive regulation of reactive oxygen species biosynthetic process, in Colon, Cell Line, Tumor (PMID 27862857)
- the compound results in increased positive regulation of reactive oxygen species biosynthetic process, in Mouth, Cell Line, Tumor (PMID 29098808)

Compound: casticin (MeSH C054133)
